Regulon: ccpA regulon
Species: Bacillus subtilis 168
Database: CoryneRegNet 7
Regulator gene: BSU_29740, transcriptional regulator of catabolite repression (Lacl family)

Targets (40):
- ackA (BSU_29470), acetate kinase: site TGTAAGCGTTCATCA and GACTTCTTATTGTAAGCGTTATCAATACGCAAGT, experimental (DBTBS), PMID 8226682
Operon starting at BSU_08060
  - acoA (BSU_08060), acetoin dehydrogenase E1 component (TPP-dependent alpha subunit): site AAAATGTAAGCGTTTGCTTTTTC, experimental (DBTBS), PMID 10666464
Operon starting at BSU_08100
  - acoR (BSU_08100), transcriptional regulator (AcoR-acetoin): site ATTGTTGAAAGCGCTTTATTTTTCCC, experimental (DBTBS), PMID 11274109
- acsA (BSU_29680), acetyl-CoA synthetase: site TGAAAGCGTTACCA, experimental (DBTBS), PMID 7913927
Operon starting at BSU_29690
  - acuA (BSU_29690), protein acetyltransferase (acetylates AcsA): site TGAAAACGCTTTAT, experimental (DBTBS), PMID 7913927
Operon starting at BSU_36010
  - alsS (BSU_36010), alpha-acetolactate synthase: experimental (DBTBS), PMID 7685336
- amyE (BSU_03040), alpha-amylase: site TAAATGTAAGCGTTAACAAAATTC, experimental (DBTBS), PMID 7665492, 15773986
Operon starting at BSU_28800
  - araA (BSU_28800), L-arabinose isomerase: site CTTTTGTATTTGAAAGCGTTTTATTTTATGAGAA, experimental (DBTBS), PMID 12949161
  - araB (BSU_28790), L-ribulokinase: site TCAATGAAAACGATTACAAAGGA, experimental (DBTBS), PMID 10666464
- araE (BSU_33960), arabinose-related compounds permease: site TGAAAACGCTTTAC, experimental (DBTBS), PMID 12949161
Operon starting at BSU_39270
  - bglP (BSU_39270), phosphotransferase system (PTS) beta-glucoside-specific enzyme IIBCA component: site AAAATGAAAGCGTTGACATCTCACGAATCTAGTGCTAAAGTATACCTACA, experimental (DBTBS), PMID 8626332
Operon starting at BSU_39080
  - bglS (BSU_39070), endo-beta-1,3-1,4 glucanase: site AGAAAACGCTTTCA, experimental (DBTBS), PMID 8245831
Operon starting at BSU_14100
  - ccpC (BSU_14140), transcriptional repressor of citB and citZ: site GAAAAAAGAAAGCGCATACATA, experimental (DBTBS), PMID 11985717
Operon starting at BSU_07610
  - citM (BSU_07610), transporter of divalent metal ions/citrate complexes: site AAAATGTAAGCGGATTCATTTAA, experimental (DBTBS), PMID 10666464
Operon starting at BSU_29140
  - citZ (BSU_29140), citrate synthase II: site AATGTAAGCATTTTCTTT, experimental (DBTBS), PMID 12100558
Operon starting at BSU_38760
  - cydA (BSU_38760), cytochrome bb' ubiquinol oxidase (subunit I): site CTTTATTTTTGAAATGAATCGTTGTAAAGT, experimental (DBTBS), PMID 17322317
Operon starting at BSU_04450
  - dctP (BSU_04470), C4-dicarboxylate transport protein: site TCATAAACTTCCCCAGACTGTATGAAAACGCTATCATTCTAGTAAGAAAG, experimental (DBTBS), PMID 10666464, 10708364
Operon starting at BSU_38200
  - galT (BSU_38190), galactose-1-phosphate uridyltransferase: site CGAATGGAAGCGGATACAGATAC, experimental (DBTBS), PMID 10666464
Operon starting at BSU_09280
  - glpF (BSU_09280), glycerol permease: site GATTGACACCGCTTTCATG, experimental (DBTBS), PMID 11929549
Operon starting at BSU_40050
  - gntR (BSU_40050), transcriptional regulator (GntR-gluconate): site TGATTGAAAGCGGTACCATTTTA, experimental (DBTBS), PMID 8370661, 9457849, 10666464, 15773986
Operon starting at BSU_39340
  - hutP (BSU_39340), transcriptional antiterminator: site GTTAATAGTTATCA and TGAAACCGCTTCCA, experimental (DBTBS), PMID 8144455
Operon starting at BSU_28310
  - ilvB (BSU_28310), acetohydroxy-acid synthase (large subunit): site TGTACCAATAATGAAAGCGTATACAATATAGATTGATTAATCAAAATTGTCTAA, experimental (DBTBS), PMID 15916606, 15916605
Operon starting at BSU_22120
  - kdgA (BSU_22100), 2-keto-3-deoxygluconate-6-phosphate aldolase: site ATTATGGAAGCGCTGACATTCGG, experimental (DBTBS), PMID 10666464
Operon starting at BSU_28560
  - lcfA (BSU_28560), long chain acyl-CoA ligase (degradative): site AAAATGAAAACGTTATCAATAGT, experimental (DBTBS), PMID 10666464
Operon starting at BSU_27070
  - levD (BSU_27070), phosphotransferase system (PTS) fructose-specific enzyme IIA component: site TGAAAACGCTTAACA, experimental (DBTBS), PMID 7592486
Operon starting at BSU_38590
  - licB (BSU_38590), phosphotransferase system (PTS) lichenan-specific enzyme IIB component: site CTGAGTGTTTATGAAAGCGATTTCATAATATGATGATAGCAACAGC, experimental (DBTBS), PMID 10559165, 8990303
Operon starting at BSU_08180
  - malA (BSU_08180), 6-phospho-alpha-glucosidase: site TGGAATTGTAAACGTTATCAAGGAGGT, experimental (DBTBS), PMID 11489864
Operon starting at BSU_24170
  - mmgA (BSU_24170), degradative acetoacetyl-CoA thiolase: site TGTAAGCGCTGTCT, experimental (DBTBS), PMID 8759838
Operon starting at BSU_39760
  - iolB (BSU_39750), 5-deoxy-D-glucuronic acid isomerase: site GAAATGAAAACGTTGTCATCGTT, experimental (DBTBS), PMID 10666464
Operon starting at BSU_38820
  - msmX (BSU_38810), multiple sugar (maltodextrins) transporter ATP-binding protein: site TATAAGAAAGCGTTTACAATAAC, experimental (DBTBS), PMID 10666464
Operon starting at BSU_29110
  - phoP (BSU_29110), two-component response regulator: site TTTACTATAAATGAAAGCGCTATCATAAAC, experimental (DBTBS), PMID 16452408
- pta (BSU_37660), phosphotransacetylase: site TTTTTTATGAAAGCGCTATAATGAAAGTTGGCTGT and ATGCTAGTAAAAGAAAGCGTTTTTGTAACTTTTTGAGGAG, experimental (DBTBS), PMID 10559153
Operon starting at BSU_35910
  - rbsR (BSU_35910), ribose operon repressor (LacI family, D-ribose): site AATCTATCTATGTAAACGGTTACATAAACAAGGA, experimental (DBTBS), PMID 7921236
- sigL (BSU_34200), RNA polymerase sigma-54 factor (sigma-L): site AAAAAATGGAAAACGCTTTCAGTAGAGACGGGAA, experimental (DBTBS), PMID 16166551
Operon starting at BSU_07800
  - treP (BSU_07800), phosphotransferase system (PTS) trehalose-specific enzyme IIBC component: site GCTGTGAAAACGCTTGCAGATAT, experimental (DBTBS), PMID 10666464
Operon starting at BSU_12300
  - uxaC (BSU_12300), galacturonate isomerase: site CAAATGAAAGCGTTATCAAATGT, experimental (DBTBS), PMID 10666464
Operon starting at BSU_17600
  - xylA (BSU_17600), xylose isomerase: site AACTATTTTGGAAGCGCAAACAAAGTGGTT, experimental (DBTBS), PMID 2454911, 1921970, 8132469, 9457849, 15773986
- xynP (BSU_17570), H+-xyloside symporter: site TGTTTTGAAAGCGCTTTTATAAAA, experimental (DBTBS), PMID 8012596, 9973552
- yobO (BSU_19030), putative phage-related pre-neck appendage protein; defective prophage 6: site TTAATGTAAGCGGATTCACAGCG, experimental (DBTBS), PMID 10666464
Operon starting at BSU_39000
  - yxjC (BSU_39000), putative acid metabolite permease: site TTTTTGTAAACGCTTTCTAGTTC, experimental (DBTBS), PMID 10666464
